MNXR134139: reaction in the MetaNetX namespace

Reaction: (Z)-5-oxohex-2-enedioate + 2 H(+) + 2 H2O = 1,2,3-trihydroxybenzene + 2 H2O2
Mass and charge balanced.
EC numbers: 1.11

The same reaction in each source database:
- SABIO-RK 9951: 2 H2O2 + 1,2,3-Trihydroxybenzene = 2 H2O + (Z)-5-Oxohex-2-enedioate
